(-)-borneol dehydrogenase
Rhea reaction RHEA:22128

Enzyme classification: EC 1.1.1.227, (-)-borneol dehydrogenase
Equation: (1S,2R,4S)-borneol + NAD(+) = (1S,4S)-camphor + NADH + H(+)
Participants:
- (1S,2R,4S)-borneol [(−)-borneol]: CHEBI:15394; formula C10H18O, charge 0; SMILES CC1(C)[C@H]2CC[C@]1(C)[C@H](O)C2
- NAD(+) [NAD(1−)]: CHEBI:57540; formula C21H26N7O14P2, charge -1; SMILES NC(=O)c1ccc[n+]([C@@H]2O[C@H](COP(=O)([O-])OP(=O)([O-])OC[C@H]3O[C@@H](n4cnc5c(N)ncnc54)[C@H](O)[C@@H]3O)[C@@H](O)[C@H]2O)c1
- (1S,4S)-camphor [(S)-camphor]: CHEBI:15397; formula C10H16O, charge 0; SMILES CC1(C)[C@H]2CC[C@]1(C)C(=O)C2
- NADH [NADH(2−)]: CHEBI:57945; formula C21H27N7O14P2, charge -2; SMILES NC(=O)C1=CN([C@@H]2O[C@H](COP(=O)([O-])OP(=O)([O-])OC[C@H]3O[C@@H](n4cnc5c(N)ncnc54)[C@H](O)[C@@H]3O)[C@@H](O)[C@H]2O)C=CC1
- H(+) [hydron]: CHEBI:15378; formula H, charge 1; SMILES [H+]
Reaction SMILES (left to right): CC1(C)[C@H]2CC[C@]1(C)[C@H](O)C2.NC(=O)C1=CC=C[N+]([C@@H]2O[C@H](COP(=O)([O-])OP(=O)([O-])OC[C@H]3O[C@@H](N4C=NC5=C4N=CN=C5N)[C@H](O)[C@@H]3O)[C@@H](O)[C@H]2O)=C1>>CC1(C)[C@H]2CC[C@]1(C)C(=O)C2.NC(=O)C1=CN([C@@H]2O[C@H](COP(=O)([O-])OP(=O)([O-])OC[C@H]3O[C@@H](N4C=NC5=C4N=CN=C5N)[C@H](O)[C@@H]3O)[C@@H](O)[C@H]2O)C=CC1.[H+]
Status: approved, chemically balanced.
Gene Ontology function: GO:0047503 (-)-borneol dehydrogenase activity
Cross-references: MetaCyc --BORNEOL-DEHYDROGENASE-RXN; KEGG R02945
Specific form of: borneol + NAD(+) = camphor + NADH + H(+) (RHEA:68828)

Literature: PMID:3310901, PMID:677891
